Pathway figure: Proposed pathway for protection of RGCs from apoptosis by apoE-containing lipoproteins
Paper: Protection of Neurons from Apoptosis by Apolipoprotein E-containing Lipoproteins Does Not Require Lipoprotein Uptake and Involves Activation of Phospholipase Cγ1 and Inhibition of Calcineurin. Hideki Hayashi, et al. J Biol Chem. 2009 Oct 23;284(43):29605-29613. PMC2785593, FIGURE 7
Automatic matches of the figure's words to Homo sapiens gene names (unchecked): LRP1, GSK3B, PPP3R1, CASP4, PPP3R2, PPP3CC, CASP9, CASP3, PPP3CA, CASP8, CASP12, CASP10, CASP7, PPP3CB, CASP5, CASP2, CASP14, CASP6, CASP1

Caption: Proposed pathway for protection of RGCs from apoptosis by apoE-containing lipoproteins. Withdrawal of trophic additives from RGCs promotes apoptosis which can be prevented by glia-derived apoE-containing lipoproteins (LP). When LP bind to LRP1, phospholipase Cγ1 (PLCγ1) is activated and hydrolyzes phosphatidylinositol bisphosphate (PIP2) to diacylglycerol (DAG) and inositol trisphosphate (IP3). DAG activates protein kinase Cδ (PKCδ) which, directly or indirectly, phosphorylates and inactivates the pro-apoptotic kinase, glycogen synthase kinase 3β (GSK3β). In addition, withdrawal of trophic additives from RGCs induces cleavage/activation of calcineurin and activation of caspases, resulting in apoptosis within 24 h. Thus, withdrawal of trophic additives causes neuronal death via a GSK3β-dependent signaling pathway as well as via a calcineurin-dependent pathway, and both pathways are inhibited by LP.
